MNXR106347: thiamine:oxygen 5-oxidoreductase

Reaction: thiamine (MNXM730135) + O2 (MNXM735438) = H2O2 (MNXM732620) + thiamine(1+) aldehyde (MNXM7799)
Mass and charge balanced.
EC numbers: 1.1.3.23 (thiamine oxidase)

The same reaction in each source database:
- KEGG R00033 (thiamine:oxygen 5-oxidoreductase): Thiamine + Oxygen <=> Hydrogen peroxide + Thiamine aldehyde
- ModelSEED rxn00026 (thiamine:oxygen 5-oxidoreductase; R00033): O2 + Thiamin = H2O2 + Thiamine aldehyde
